# phosphonoacetaldehyde reductase
KEGG ortholog K12901
Symbol: fomC

Reactions catalysed:
* Phosphonoacetaldehyde + NADPH + H+ <=> 2-Hydroxyethylphosphonate + NADP+ (R08861)

Pathways:
* Phosphonate and phosphinate metabolism (map00440)
* Biosynthesis of various antibiotics (map00998)
* Metabolic pathways (map01100)
* Biosynthesis of secondary metabolites (map01110)

Modules:
* Fosfomycin biosynthesis, phosphoenolpyruvate => fosfomycin (M00903)

References:
* Metcalf WW and van der Donk WA. Biosynthesis of phosphonic and phosphinic acid natural products. Annu Rev Biochem 78:65-94 (2009) doi:10.1146/annurev.biochem.78.091707.100215
* Woodyer RD et al. Heterologous production of fosfomycin and identification of the minimal biosynthetic gene cluster. Chem Biol 13:1171-82 (2006) doi:10.1016/j.chembiol.2006.09.007
